Slc7a11 (MGI:MGI:1347355)
Organism: Mus musculus
Type: Gene Ontology causal activity model

Annotated activities:
- Slc7a11 acts causally upstream of or within adult behavior [PMID 29024663]
- Slc7a11 acts causally upstream of or within brain development [PMID 17035536]
- Slc7a11 acts causally upstream of or within cellular response to stress [PMID 29024663]
- Slc7a11 acts causally upstream of or within L-cysteine transmembrane transport [PMID 17200146]
- Slc7a11 acts causally upstream of or within obsolete organic substance transport [PMID 17200146]
- Slc7a11 acts causally upstream of or within glutathione transmembrane transport [PMID 17035536]
- Slc7a11 acts causally upstream of or within dipeptide import across plasma membrane [PMID 16037214]
- Slc7a11 acts causally upstream of or within cellular response to oxidative stress [PMID 17035536, PMID 23085521]
- Slc7a11 acts causally upstream of or within limb development [PMID 21490221]
- Slc7a11 acts causally upstream of or within modulation of chemical synaptic transmission [PMID 25429150]
- Slc7a11 acts causally upstream of or within regulation of melanin biosynthetic process [PMID 16037214]
- Slc7a11 acts causally upstream of or within regulation of glutathione biosynthetic process [PMID 16037214, PMID 21490221]
- Slc7a11 acts causally upstream of or within regulation of cellular response to oxidative stress [PMID 16037214]
- Slc7a11 acts causally upstream of or within glutathione metabolic process [PMID 23085521]
- Slc7a11 acts causally upstream of or within platelet aggregation [PMID 8699821]
- Slc7a11 acts causally upstream of or within intracellular glutamate homeostasis [PMID 21191088]
- Slc7a11 acts causally upstream of or within visual learning [PMID 21490221]
- Slc7a11 acts causally upstream of or within regulation of cell population proliferation [PMID 16037214]
- Slc7a11 acts causally upstream of or within lung alveolus development [PMID 23085521]
- Slc7a11 acts causally upstream of or within striatum development [PMID 17035536]
- Slc7a11 acts causally upstream of or within regulation of AMPA glutamate receptor clustering [PMID 25429150]
- Slc7a11 acts causally upstream of or within regulation of neutrophil apoptotic process [PMID 17200146]
- Slc7a11 acts causally upstream of or within response to redox state [PMID 16144837]
- Slc7a11 acts causally upstream of or within L-glutamate import across plasma membrane [PMID 21490221]
- Slc7a11 acts causally upstream of or within obsolete response to organic cyclic compound [PMID 21191088]
- Slc7a11 acts causally upstream of or within regulation of protein transport [PMID 16037214]
- Slc7a11 acts causally upstream of or within ventricular system development [PMID 17035536]
- Slc7a11 acts causally upstream of or within regulation of synapse organization [PMID 25429150]
Other statements:
- Slc7a11 (located in apical part of cell (part of CNS neuron (sensu Vertebrata); part of cerebral cortex)) [PMID 16399997]
- Slc7a11 (located in astrocyte projection) [PMID 16399997]
- Slc7a11 (located in brush border membrane) [PMID 16399997]
- Slc7a11 (located in membrane) [PMID 29350434]
- Slc7a11 (located in plasma membrane (part of CNS neuron (sensu Vertebrata); part of cerebral cortex)) [PMID 16399997]